Curated chemical-gene interactions, Comparative Toxicogenomics Database (part 41 of 72)
Organism: Homo sapiens

- [Air Pollutants results in increased abundance of the compound] which results in decreased expression of NSUN6 mRNA (PMID 37586242)
- [Air Pollutants results in increased abundance of the compound] which results in decreased expression of NT5C2 mRNA (PMID 37586242)
- [Air Pollutants results in increased abundance of the compound] which results in decreased expression of NT5C3A mRNA (PMID 37586242)
- [Air Pollutants results in increased abundance of the compound] which results in decreased expression of NT5DC1 mRNA (PMID 37586242)
- [Air Pollutants results in increased abundance of the compound] which results in decreased expression of NT5DC2 mRNA (PMID 38156290)
- [Air Pollutants results in increased abundance of the compound] which results in decreased expression of NT5E mRNA (PMID 37586242)
- [Air Pollutants results in increased abundance of the compound] which results in increased expression of NT5M mRNA (PMID 38156290)
- [Air Pollutants results in increased abundance of the compound] which results in decreased expression of NTAN1 mRNA (PMID 37586242)
- [Air Pollutants results in increased abundance of the compound] which results in decreased expression of NTAQ1 mRNA (PMID 37586242)
- [Air Pollutants results in increased abundance of the compound analog] which results in decreased expression of NTF4 mRNA (PMID 38156290)
- [Air Pollutants results in increased abundance of the compound] which results in decreased expression of NTF4 mRNA (PMID 38156290)
- [Air Pollutants results in increased abundance of the compound analog] which results in decreased expression of NTHL1 mRNA (PMID 38156290)
- [Air Pollutants results in increased abundance of the compound] which results in decreased expression of NTHL1 mRNA (PMID 38156290)
- [Air Pollutants results in increased abundance of the compound] which results in increased expression of NTN3 mRNA (PMID 37586242)
- [Air Pollutants results in increased abundance of the compound] which results in increased expression of NTN4 mRNA (PMID 38156290)
- [Air Pollutants results in increased abundance of the compound] which results in increased expression of NTNG2 mRNA (PMID 37586242)
- [Air Pollutants results in increased abundance of the compound] which results in increased expression of NTRK1 mRNA (PMID 37586242)
- [Air Pollutants results in increased abundance of the compound] which results in decreased expression of NUAK1 mRNA (PMID 37586242)
- [Air Pollutants results in increased abundance of the compound] which results in decreased expression of NUAK2 mRNA (PMID 38156290)
- [Vehicle Emissions results in increased abundance of the compound] which results in increased expression of NUBP2 mRNA (PMID 36877189)
- [Air Pollutants results in increased abundance of the compound] which results in decreased expression of NUBPL mRNA (PMID 37586242)
- [Air Pollutants results in increased abundance of the compound] which results in increased expression of NUCB1 mRNA (PMID 37586242)
- [Vehicle Emissions results in increased abundance of the compound] which results in decreased expression of NUCB1 mRNA (PMID 36877189)
- [Air Pollutants results in increased abundance of the compound] which results in decreased expression of NUCKS1 mRNA (PMID 37586242)
- [Air Pollutants results in increased abundance of the compound] which results in decreased expression of NUDCD1 mRNA (PMID 37586242)
- [Vehicle Emissions results in increased abundance of the compound] which results in decreased expression of NUDCD1 mRNA (PMID 36877189)
- [Air Pollutants results in increased abundance of the compound] which results in decreased expression of NUDCD2 mRNA (PMID 37586242)
- [Air Pollutants results in increased abundance of the compound] which results in decreased expression of NUDT11 mRNA (PMID 37586242)
- [Air Pollutants results in increased abundance of the compound] which results in decreased expression of NUDT12 mRNA (PMID 37586242)
- [Air Pollutants results in increased abundance of the compound] which results in decreased expression of NUDT13 mRNA (PMID 38156290)
- [Air Pollutants results in increased abundance of the compound] which results in decreased expression of NUDT14 mRNA (PMID 38156290)
- [[Gasoline co-treated with Ethanol] results in increased abundance of [the compound co-treated with Polycyclic Aromatic Hydrocarbons]] which results in increased expression of NUDT14 mRNA (PMID 29432896)
- [Gasoline results in increased abundance of [the compound co-treated with Polycyclic Aromatic Hydrocarbons]] which results in increased expression of NUDT14 mRNA (PMID 29432896)
- [Air Pollutants results in increased abundance of the compound] which results in decreased expression of NUDT15 mRNA (PMID 37586242)
- [Vehicle Emissions results in increased abundance of the compound] which affects the expression of NUDT16 mRNA (PMID 36877189)
- [Air Pollutants results in increased abundance of the compound] which results in increased expression of NUDT17 mRNA (PMID 38156290)
- [Air Pollutants results in increased abundance of the compound analog] which results in decreased expression of NUDT18 mRNA (PMID 38156290)
- [Air Pollutants results in increased abundance of the compound] which results in decreased expression of NUDT18 mRNA (PMID 38156290)
- [Air Pollutants results in increased abundance of the compound] which results in decreased expression of NUDT19 mRNA (PMID 37586242)
- [[Gasoline co-treated with isobutyl alcohol] results in increased abundance of [the compound co-treated with Polycyclic Aromatic Hydrocarbons]] which results in decreased expression of NUDT2 mRNA (PMID 29432896)
- [Air Pollutants results in increased abundance of the compound] which results in decreased expression of NUDT3 mRNA (PMID 38156290)
- [Air Pollutants results in increased abundance of the compound] which results in decreased expression of NUDT4 mRNA (PMID 38156290)
- [Air Pollutants results in increased abundance of the compound] which results in decreased expression of NUDT5 mRNA (PMID 37586242)
- [Air Pollutants results in increased abundance of the compound] which results in decreased expression of NUDT6 mRNA (PMID 38156290)
- [Air Pollutants results in increased abundance of the compound analog] which results in decreased expression of NUDT8 mRNA (PMID 38156290)
- [Air Pollutants results in increased abundance of the compound] which results in decreased expression of NUDT8 mRNA (PMID 38156290)
- [Air Pollutants results in increased abundance of the compound] which results in decreased expression of NUF2 mRNA (PMID 37586242)
- [Air Pollutants results in increased abundance of the compound] which results in decreased expression of NUFIP1 mRNA (PMID 37586242)
- [[Gasoline co-treated with isobutyl alcohol] results in increased abundance of [the compound co-treated with Polycyclic Aromatic Hydrocarbons]] which results in decreased expression of NUFIP2 mRNA (PMID 29432896)
- [Air Pollutants results in increased abundance of the compound] which results in decreased expression of NUMA1 mRNA (PMID 38156290)
- [Air Pollutants results in increased abundance of the compound] which results in increased expression of NUMA1 mRNA (PMID 37586242)
- [Gasoline results in increased abundance of [the compound co-treated with Polycyclic Aromatic Hydrocarbons]] which results in increased expression of NUMA1 mRNA (PMID 29432896)
- [Vehicle Emissions results in increased abundance of the compound] which results in increased expression of NUMB mRNA (PMID 36877189)
- [Air Pollutants results in increased abundance of the compound] which results in decreased expression of NUP107 mRNA (PMID 37586242)
- [Air Pollutants results in increased abundance of the compound] which results in increased expression of NUP210 mRNA (PMID 37586242)
- [Air Pollutants results in increased abundance of the compound] which results in decreased expression of NUP35 mRNA (PMID 37586242)
- [Gasoline results in increased abundance of [the compound co-treated with Polycyclic Aromatic Hydrocarbons]] which results in decreased expression of NUP35 mRNA (PMID 29432896)
- [Air Pollutants results in increased abundance of the compound] which results in decreased expression of NUP37 mRNA (PMID 37586242)
- [Air Pollutants results in increased abundance of the compound] which results in increased expression of NUP37 mRNA (PMID 34015297)
- [Air Pollutants results in increased abundance of the compound] which results in increased expression of NUP50-DT mRNA (PMID 38156290)
- [Air Pollutants results in increased abundance of the compound] which results in increased expression of NUPR1 mRNA (PMID 38156290)
- [Air Pollutants results in increased abundance of the compound] which results in decreased expression of NUSAP1 mRNA (PMID 37586242)
- [Air Pollutants results in increased abundance of the compound] which results in increased expression of NUTM2A-AS1 mRNA (PMID 37586242)
- [Air Pollutants results in increased abundance of the compound] which results in increased expression of NUTM2F mRNA (PMID 37586242)
- [Air Pollutants results in increased abundance of the compound] which affects the methylation of NWD1 gene (PMID 38723642)
- [Air Pollutants results in increased abundance of the compound] which results in decreased expression of NXPH4 mRNA (PMID 38200189)
- [Air Pollutants results in increased abundance of the compound] which results in increased expression of NXPH4 mRNA (PMID 37586242)
- [Air Pollutants results in increased abundance of the compound analog] which results in decreased expression of NYNRIN mRNA (PMID 38156290)
- [Air Pollutants results in increased abundance of the compound] which results in decreased expression of NYNRIN mRNA (PMID 38156290)
- [Air Pollutants results in increased abundance of the compound analog] which results in decreased expression of OAS1 mRNA (PMID 38156290)
- [Air Pollutants results in increased abundance of the compound] which results in decreased expression of OAS1 mRNA (PMID 38156290)
- [Air Pollutants results in increased abundance of the compound analog] which results in decreased expression of OAS2 mRNA (PMID 38156290)
- [Air Pollutants results in increased abundance of the compound] which results in decreased expression of OAS2 mRNA (PMID 38156290)
- [Air Pollutants results in increased abundance of the compound] which results in decreased expression of OAT mRNA (PMID 37586242)
- [Air Pollutants results in increased abundance of the compound] which results in decreased expression of OAZ1 mRNA (PMID 37586242)
- [Air Pollutants results in increased abundance of the compound analog] which results in decreased expression of OBSL1 mRNA (PMID 38156290)
- [Air Pollutants results in increased abundance of the compound] which results in decreased expression of OBSL1 mRNA (PMID 38156290)
- [Air Pollutants results in increased abundance of the compound analog] which results in decreased expression of OCEL1 mRNA (PMID 38156290)
- [Air Pollutants results in increased abundance of the compound] which results in decreased expression of OCEL1 mRNA (PMID 38156290)
- [Air Pollutants results in increased abundance of the compound] which results in decreased expression of OCIAD2 mRNA (PMID 37586242)
- 10-(6'-plastoquinonyl)decyltriphenylphosphonium inhibits the reaction [the compound results in decreased expression of OCLN mRNA] (PMID 39393465)
- 10-(6'-plastoquinonyl)decyltriphenylphosphonium inhibits the reaction [the compound results in decreased expression of OCLN protein] (PMID 39393465)
- 3-(4-methylphenylsulfonyl)-2-propenenitrile inhibits the reaction [the compound results in decreased expression of OCLN protein] (PMID 39189708)
- Acetylcysteine inhibits the reaction [the compound results in decreased expression of OCLN protein] (PMID 29235125, 32687961)
- chebulic acid inhibits the reaction [the compound results in decreased expression of OCLN protein] (PMID 28724416)
- chelex inhibits the reaction [the compound results in decreased expression of OCLN protein] (PMID 39189708)
- CU-CPT22 inhibits the reaction [the compound results in decreased expression of OCLN protein] (PMID 39189708)
- Deferoxamine inhibits the reaction [the compound results in decreased expression of OCLN protein] (PMID 39189708)
- ethyl 6-(N-(2-chloro-4-fluorophenyl)sulfamoyl)cyclohex-1-ene-1-carboxylate inhibits the reaction [the compound results in decreased expression of OCLN protein] (PMID 39189708)
- N-(1,2,3,5,6,7-hexahydro-S-indacen-4-ylcarbamoyl)-4-(2-hydroxy-2-propanyl)-2-furansulfonamide inhibits the reaction [the compound results in decreased expression of OCLN protein] (PMID 33159583)
- Rotenone inhibits the reaction [the compound results in decreased expression of OCLN protein] (PMID 28724416)
- SOD2 protein inhibits the reaction [the compound affects the localization of OCLN protein] (PMID 21122029)
- [Vehicle Emissions results in increased abundance of the compound] which results in decreased expression of OCRL mRNA (PMID 36877189)
- [Air Pollutants results in increased abundance of the compound] which results in increased expression of ODAD1 mRNA (PMID 37586242)
- [Air Pollutants results in increased abundance of the compound analog] which results in increased expression of ODC1 mRNA (PMID 38156290)
- [Air Pollutants results in increased abundance of the compound] which results in increased expression of ODC1 mRNA (PMID 38156290)
- [Vehicle Emissions results in increased abundance of the compound] which results in increased expression of ODF2L mRNA (PMID 36877189)
- [Air Pollutants results in increased abundance of the compound] which results in increased expression of ODF3B mRNA (PMID 37586242)
- [Air Pollutants results in increased abundance of the compound] which results in increased expression of ODR4 mRNA (PMID 38156290)
- [Vehicle Emissions results in increased abundance of the compound] which results in increased expression of ODR4 mRNA (PMID 36877189)
- [Air Pollutants results in increased abundance of the compound] which results in decreased expression of OGFOD2 mRNA (PMID 38156290)
- [[Gasoline co-treated with Ethanol] results in increased abundance of [the compound co-treated with Polycyclic Aromatic Hydrocarbons]] which results in increased expression of OGFOD3 mRNA (PMID 29432896)
- [Air Pollutants results in increased abundance of the compound] which results in decreased expression of OGFR mRNA (PMID 38156290)
- [Air Pollutants results in increased abundance of the compound] which results in decreased expression of OGFRL1 mRNA (PMID 37586242)
- [Air Pollutants results in increased abundance of the compound] which results in increased methylation of OGG1 promoter (PMID 29615218)
- [Air Pollutants results in increased abundance of the compound] which results in decreased expression of OIP5 mRNA (PMID 37586242)
- [[Gasoline co-treated with Ethanol] results in increased abundance of [the compound co-treated with Polycyclic Aromatic Hydrocarbons]] which results in decreased expression of OIP5 mRNA (PMID 29432896)
- [Air Pollutants results in increased abundance of the compound] which results in decreased expression of OIP5-AS1 mRNA (PMID 37586242)
- [Air Pollutants results in increased abundance of the compound] which results in decreased expression of OLAH mRNA (PMID 38156290)
- [Air Pollutants results in increased abundance of the compound] which results in decreased expression of OLFML1 mRNA (PMID 37586242)
- [Air Pollutants results in increased abundance of the compound analog] which results in decreased expression of OLFML2A mRNA (PMID 38156290)
- [Air Pollutants results in increased abundance of the compound] which results in decreased expression of OLFML2A mRNA (PMID 38156290)
- [Gasoline results in increased abundance of [the compound co-treated with Polycyclic Aromatic Hydrocarbons]] which results in decreased expression of OLFML2A mRNA (PMID 29432896)
- [Air Pollutants results in increased abundance of the compound analog] which results in decreased expression of OLR1 mRNA (PMID 38156290)
- [Air Pollutants results in increased abundance of the compound] which results in decreased expression of OLR1 mRNA (PMID 38156290)
- [Air Pollutants results in increased abundance of the compound] which results in increased expression of ONECUT1 mRNA (PMID 37586242)
- [Air Pollutants results in increased abundance of the compound] which results in increased expression of ONECUT3 mRNA (PMID 37586242)
- [Vehicle Emissions results in increased abundance of the compound] which results in increased expression of OPA1 mRNA (PMID 36877189)
- [Air Pollutants results in increased abundance of the compound] which results in increased expression of OPHN1 mRNA (PMID 37586242)
- [Air Pollutants results in increased abundance of the compound] which results in decreased expression of OPN3 mRNA (PMID 37586242)
- [Air Pollutants results in increased abundance of the compound] which results in decreased expression of OPTN mRNA (PMID 37586242)
- [Air Pollutants results in increased abundance of the compound] which results in increased expression of OPTN mRNA (PMID 38200189)
- [Air Pollutants results in increased abundance of the compound] which affects the methylation of OR10C1 gene (PMID 35835166)
- [Air Pollutants results in increased abundance of the compound] which results in decreased expression of OR13C8 mRNA (PMID 38200189)
- [Vehicle Emissions results in increased abundance of the compound] which affects the expression of OR2B11 mRNA (PMID 29692198)
- [Air Pollutants results in increased abundance of the compound] which results in increased expression of OR2W3 mRNA (PMID 38200189)
- [Air Pollutants results in increased abundance of the compound] which results in decreased expression of OR3A1 mRNA (PMID 38200189)
- [Air Pollutants results in increased abundance of the compound] which results in decreased expression of OR4D11 mRNA (PMID 38200189)
- [Air Pollutants results in increased abundance of the compound] which results in decreased expression of OR4D5 mRNA (PMID 38200189)
- [Air Pollutants results in increased abundance of the compound] which results in decreased expression of OR4F29 mRNA (PMID 38200189)
- [Air Pollutants results in increased abundance of the compound] which results in decreased expression of OR5C1 mRNA (PMID 38200189)
- [Air Pollutants results in increased abundance of the compound] which results in increased expression of OR7E156P mRNA (PMID 37586242)
- [Air Pollutants results in increased abundance of the compound] which results in decreased expression of ORC4 mRNA (PMID 37586242)
- [Air Pollutants results in increased abundance of the compound] which results in decreased expression of ORC6 mRNA (PMID 37586242)
- [Gasoline results in increased abundance of [the compound co-treated with Polycyclic Aromatic Hydrocarbons]] which results in increased expression of ORC6 mRNA (PMID 29432896)
- [Air Pollutants results in increased abundance of the compound] which results in increased expression of ORM1 mRNA (PMID 37586242)
- 3-(4-methylphenylsulfonyl)-2-propenenitrile inhibits the reaction [the compound results in increased expression of ORMDL3 mRNA] (PMID 29753051)
- [[Gasoline co-treated with isobutyl alcohol] results in increased abundance of [the compound co-treated with Polycyclic Aromatic Hydrocarbons]] which results in decreased expression of OSBP mRNA (PMID 29432896)
- oxidized-L-alpha-1-palmitoyl-2-arachidonoyl-sn-glycero-3-phosphorylcholine promotes the reaction [the compound affects the expression of OSBP mRNA] (PMID 17655762)
- the compound promotes the reaction [oxidized-L-alpha-1-palmitoyl-2-arachidonoyl-sn-glycero-3-phosphorylcholine affects the expression of OSBP mRNA] (PMID 17655762)
- [Air Pollutants results in increased abundance of the compound] which results in decreased expression of OSBPL11 mRNA (PMID 37586242)
- [Vehicle Emissions results in increased abundance of the compound] which results in increased expression of OSBPL2 mRNA (PMID 36877189)
- [Air Pollutants results in increased abundance of the compound analog] which results in decreased expression of OSBPL5 mRNA (PMID 38156290)
- [Air Pollutants results in increased abundance of the compound] which results in decreased expression of OSBPL5 mRNA (PMID 38156290)
- [Vehicle Emissions results in increased abundance of the compound] which results in decreased expression of OSBPL5 mRNA (PMID 36877189)
- [Air Pollutants results in increased abundance of the compound analog] which results in increased expression of OSBPL6 mRNA (PMID 38156290)
- [Air Pollutants results in increased abundance of the compound] which results in increased expression of OSBPL6 mRNA (PMID 38156290)
- [Air Pollutants results in increased abundance of the compound] which results in decreased expression of OSBPL8 mRNA (PMID 37586242)
- [Vehicle Emissions results in increased abundance of the compound] which results in increased expression of OSBPL8 mRNA (PMID 36877189)
- [[Gasoline co-treated with Ethanol] results in increased abundance of [the compound co-treated with Polycyclic Aromatic Hydrocarbons]] which results in decreased expression of OSBPL9 mRNA (PMID 29432896)
- [Air Pollutants results in increased abundance of the compound] which results in increased expression of OSCAR mRNA (PMID 38156290)
- [[Gasoline co-treated with 1-Butanol] results in increased abundance of [the compound co-treated with Polycyclic Aromatic Hydrocarbons]] which results in decreased expression of OSGEP mRNA (PMID 29432896)
- [Gasoline results in increased abundance of [the compound co-treated with Polycyclic Aromatic Hydrocarbons]] which results in decreased expression of OSGEP mRNA (PMID 29432896)
- [Air Pollutants results in increased abundance of the compound] which results in decreased expression of OSGEPL1 mRNA (PMID 37586242)
- [Air Pollutants results in increased abundance of the compound analog] which results in increased expression of OSGIN1 mRNA (PMID 38156290)
- [Air Pollutants results in increased abundance of the compound] which results in increased expression of OSGIN1 mRNA (PMID 38156290)
- [Air Pollutants results in increased abundance of the compound] which results in increased expression of OSGIN2 mRNA (PMID 38156290)
- [Vehicle Emissions results in increased abundance of the compound] which results in increased expression of OSGIN2 mRNA (PMID 36877189)
- [Air Pollutants results in increased abundance of the compound analog] which results in decreased expression of OSR1 mRNA (PMID 38156290)
- [Air Pollutants results in increased abundance of the compound] which results in decreased expression of OSR1 mRNA (PMID 38156290)
- [[Gasoline co-treated with 1-Butanol] results in increased abundance of [the compound co-treated with Polycyclic Aromatic Hydrocarbons]] which results in decreased expression of OSR1 mRNA (PMID 29432896)
- [[Gasoline co-treated with Ethanol] results in increased abundance of [the compound co-treated with Polycyclic Aromatic Hydrocarbons]] which results in decreased expression of OSR1 mRNA (PMID 29432896)
- [Air Pollutants results in increased abundance of the compound analog] which results in decreased expression of OSR2 mRNA (PMID 38156290)
- [Air Pollutants results in increased abundance of the compound] which results in decreased expression of OSR2 mRNA (PMID 38156290)
- [[Gasoline co-treated with isobutyl alcohol] results in increased abundance of [the compound co-treated with Polycyclic Aromatic Hydrocarbons]] which results in decreased expression of OST4 mRNA (PMID 29432896)
- [Air Pollutants results in increased abundance of the compound] which results in decreased expression of OSTC mRNA (PMID 37586242)
- [Air Pollutants results in increased abundance of the compound] which results in decreased expression of OSTF1 mRNA (PMID 37586242)
- [Air Pollutants results in increased abundance of the compound] which results in decreased expression of OSTM1 mRNA (PMID 37586242)
- [Air Pollutants results in increased abundance of the compound] which results in increased expression of OSTM1 mRNA (PMID 38156290)
- [Air Pollutants results in increased abundance of the compound] which results in decreased expression of OTOR mRNA (PMID 38200189)
- [Vehicle Emissions results in increased abundance of the compound] which results in increased expression of OTUB1 mRNA (PMID 36877189)
- [Air Pollutants results in increased abundance of the compound] which results in decreased expression of OTUB2 mRNA (PMID 38156290)
- [Air Pollutants results in increased abundance of the compound] which results in increased expression of OTUD5 mRNA (PMID 37586242)
- [Air Pollutants results in increased abundance of the compound] which results in decreased expression of OTUD6A mRNA (PMID 38200189)
- [Air Pollutants results in increased abundance of the compound] which results in decreased expression of OTUD6B mRNA (PMID 37586242)
- [Air Pollutants results in increased abundance of the compound] which results in decreased expression of OTUD6B-AS1 mRNA (PMID 37586242)
- [Air Pollutants results in increased abundance of the compound] which affects the methylation of OTX1 gene (PMID 38723642)
- [Air Pollutants results in increased abundance of the compound analog] which results in increased expression of OVOL1 mRNA (PMID 38156290)
- [Air Pollutants results in increased abundance of the compound] which results in decreased expression of OVOL2 mRNA (PMID 38156290)
- [Air Pollutants results in increased abundance of the compound] which results in decreased expression of OXCT1 mRNA (PMID 37586242)
- [Air Pollutants results in increased abundance of the compound] which results in decreased expression of OXSM mRNA (PMID 37586242)
- [Air Pollutants results in increased abundance of the compound] which results in decreased expression of P2RX2 mRNA (PMID 38200189)
- [Air Pollutants results in increased abundance of the compound] which results in increased expression of P2RX4 mRNA (PMID 38156290)
- [Air Pollutants results in increased abundance of the compound] which results in decreased expression of P2RY13 mRNA (PMID 38200189)
- [Air Pollutants results in increased abundance of the compound] which results in decreased expression of P2RY2 mRNA (PMID 38156290)
- [Air Pollutants results in increased abundance of the compound] which results in increased expression of P2RY6 mRNA (PMID 38156290)
- [Vehicle Emissions results in increased abundance of the compound] which results in decreased expression of P3H2 mRNA (PMID 38156290)
- [Air Pollutants results in increased abundance of the compound] which results in decreased expression of P3H4 mRNA (PMID 37586242)
- [Vehicle Emissions results in increased abundance of the compound] which results in increased expression of P3H4 mRNA (PMID 36877189)
- [Air Pollutants results in increased abundance of the compound] which results in decreased expression of P4HA1 mRNA (PMID 37586242)
- [Air Pollutants results in increased abundance of the compound] which results in decreased expression of P4HA2 mRNA (PMID 37586242)
- [[Gasoline co-treated with Ethanol] results in increased abundance of [the compound co-treated with Polycyclic Aromatic Hydrocarbons]] which results in decreased expression of PAAF1 mRNA (PMID 29432896)
- [Air Pollutants results in increased abundance of the compound] which results in decreased expression of PABIR2 mRNA (PMID 37586242)
- [Air Pollutants results in increased abundance of the compound analog] which results in increased expression of PABPC1L mRNA (PMID 38156290)
- [Air Pollutants results in increased abundance of the compound] which results in increased expression of PABPC1L mRNA (PMID 38156290)
- [[Gasoline co-treated with 1-Butanol] results in increased abundance of [the compound co-treated with Polycyclic Aromatic Hydrocarbons]] which affects the expression of PABPC1L mRNA (PMID 29432896)
- [[Gasoline co-treated with isobutyl alcohol] results in increased abundance of [the compound co-treated with Polycyclic Aromatic Hydrocarbons]] which results in decreased expression of PABPC1L mRNA (PMID 29432896)
- [Air Pollutants results in increased abundance of the compound] which results in decreased expression of PABPC4 mRNA (PMID 37586242)
- [Vehicle Emissions results in increased abundance of the compound] which results in increased expression of PABPC4 mRNA (PMID 36877189)
- [Air Pollutants results in increased abundance of the compound] which results in increased expression of PACC1 mRNA (PMID 38156290)
- [Air Pollutants results in increased abundance of the compound] which results in decreased expression of PACRG-AS1 mRNA (PMID 38200189)
- [Air Pollutants results in increased abundance of the compound] which results in increased expression of PACS1 mRNA (PMID 37586242)
- [Air Pollutants results in increased abundance of the compound] which results in increased expression of PACSIN1 mRNA (PMID 37586242)
- [Vehicle Emissions results in increased abundance of the compound] which results in increased expression of PACSIN2 mRNA (PMID 36877189)
- [Air Pollutants results in increased abundance of the compound analog] which results in decreased expression of PADI2 mRNA (PMID 38156290)
- [Air Pollutants results in increased abundance of the compound] which results in decreased expression of PADI3 mRNA (PMID 38156290)
- 2-methyl-2H-pyrazole-3-carboxylic acid (2-methyl-4-o-tolylazophenyl)amide inhibits the reaction [the compound results in decreased expression of PAF1 mRNA] (PMID 28655636)
- [Vehicle Emissions results in increased abundance of the compound] which results in decreased expression of PAFAH1B1 mRNA (PMID 36877189)
- [Air Pollutants results in increased abundance of the compound] which results in decreased expression of PAFAH1B3 mRNA (PMID 38156290)
- [[Gasoline co-treated with 1-Butanol] results in increased abundance of [the compound co-treated with Polycyclic Aromatic Hydrocarbons]] which results in decreased expression of PAGR1 mRNA (PMID 29432896)

Compound: Particulate Matter (MeSH D052638)
